alanylproline-4-nitroanilide
organism not stated, Comparative Toxicogenomics Database, MeSH C083013

Interactions in context:
- DPP4 protein results in increased cleavage of alanylproline-4-nitroanilide (PMID 16725115)
- [DPP4 protein results in increased cleavage of alanylproline-4-nitroanilide] which results in increased abundance of 4-nitroaniline (PMID 16725115)
- DPP7 protein results in increased cleavage of alanylproline-4-nitroanilide (PMID 16725115, 19188489)
- [DPP7 protein results in increased cleavage of alanylproline-4-nitroanilide] which results in increased abundance of 4-nitroaniline (PMID 16725115)
- DPP8 protein results in increased cleavage of alanylproline-4-nitroanilide (PMID 16725115, 19188489)
- [DPP8 protein results in increased cleavage of alanylproline-4-nitroanilide] which results in increased abundance of 4-nitroaniline (PMID 16725115)
- DPP9 protein results in increased cleavage of alanylproline-4-nitroanilide (PMID 16725115, 17287297, 19188489)
- [DPP9 protein results in increased cleavage of alanylproline-4-nitroanilide] which results in increased abundance of 4-nitroaniline (PMID 16725115)
- FAP protein results in increased cleavage of alanylproline-4-nitroanilide (PMID 17287297, 19188489)
